FBXO40: pathway-derived functional interactions
Reactome functional interaction network. Organism: Homo sapiens.

- FBXO40 acts on [catalysis, same complex, shared input] UBE2A.
- FBXO40 acts on and is acted on by [catalysis, same complex, shared input] CCDC22, COMMD1, CUL1, DCUN1D3, RBX1, RPS27A, SKP1, UBA52, UBB, UBC.
- FBXO40 acts on and is acted on by [catalysis, shared input] BTRC, CCNF, DTX3L, FBXL12, FBXL13, FBXL14, FBXL15, FBXL16, FBXL18, FBXL19, FBXL20, FBXL21P, FBXL22, FBXL3, FBXL4, FBXL5, FBXL7, FBXL8, FBXO10, FBXO11, FBXO15, FBXO17, FBXO2, FBXO21, FBXO22, FBXO27, FBXO30, FBXO31, FBXO32, FBXO4, FBXO41, FBXO44, FBXO6, FBXO7, FBXO9, FBXW10, FBXW11, FBXW12, FBXW2, FBXW4, FBXW5, FBXW7, FBXW8, FBXW9, HECTD2, HERC5, HERC6, HUWE1, LMO7, LONRF1, MIB2, MYLIP, NEDD4L, RBBP6, RBCK1, RLIM, RNF114, RNF115, RNF144B, RNF19A, RNF19B, RNF213, RNF217, SIAH1, SIAH2, SKP2, SMURF2, SPSB1, TRIM21, TRIM36, TRIM69, TRIP12, UBR2, UNKL, WSB1, ZNRF1, ZNRF2.
- FBXO40 is acted on by [catalysis, inhibition, same complex, shared input] DCUN1D1, NEDD8, UBE2M.
- FBXO40 is acted on by [catalysis] COPS2, COPS3, COPS4, COPS5, COPS6, COPS7A, COPS7B, COPS8, GPS1.
- FBXO40 is functionally linked, without direction, to [same complex, shared input] CAND1.